Caption: Expression profiles linked to the biosynthetic- and bioactivation pathway. The biosynthetic pathway involves the enzymes CYP79A1, CYP71E1 and UGT85B1 with the formation of dhurrin from L-tyrosine. The bioactivation pathway hydrolyzes dhurrin to release HCN via the enzymes DHR1 and 2 and HNL. The detoxification pathway converts the HCN to aspartate + NH3 and/or asparagine via CAS and the NIT4A/B1 and NIT4A/B2 heterodimers. The expression profiles for the specific enzyme involved in the reactions in the biosynthetic- or bioactivation pathway are colored in the same color as the enzyme boxes. In the box representing the POR expression, the a, b and c represents the three different isoforms found in sorghum. Expression is displayed in fragments per kilobase of exon per million reads mapped (FPKM). The dashed line in each transcription box represents the dhurrin concentration throughout development
Paper: Dhurrin metabolism in the developing grain of Sorghum bicolor (L.) Moench investigated by metabolite profiling and novel clustering analyses of time-resolved transcriptomic data. Lasse Janniche Nielsen, et al. BMC Genomics. 2016;17:1021. PMC5154151, F5
Pathway figure: Expression profiles linked to the biosynthetic- and bioactivation pathway
